ADORA2BP1 (Homo sapiens): relations recorded in Comparative Toxicogenomics Database

ADORA2BP1 is affected by S-(1,2-dichlorovinyl)-L-cysteine [PMID 35811015]; lipopolysaccharide [PMID 35811015].